HIST3H2BB: innate immunity interactions
Curated in InnateDB. Organism: Homo sapiens.

- RNF2 (RING1B) physically associates with HIST3H2BB (physical association). anti bait coimmunoprecipitation, epithelial cell, prostate gland, PMID 24457600